Data on one enzyme class from the literature (BRENDA) (part 1 of 3)

Reaction and mechanism:
- NADPH + H+ + 2 quinone = NADP+ + 2 semiquinone (catalytic mechanism analysis, two (four)-electron reduction of nitrobenzenes and single-step (H-) hydride transfer mechanism. NfsA follows a ping-pong mechanism, overview); Escherichia coli [Valiauga 2017]
- NADPH + H+ + 2 quinone = NADP+ + 2 semiquinone (enzyme acts through a one-electron transfer process); Cavia porcellus [Rao 1992a]
- NADPH + H+ + 2 quinone = NADP+ + 2 semiquinone (ping pong reaction mechanism); Synechocystis sp. [Hervas 2012]
- NADPH + H+ + 2 quinone = NADP+ + 2 semiquinone (reaction with 2,6-dichlorophenolindophenol and NADPH proceeds through a ping-pong mechanism); Camelus dromedarius [Duhaiman 1996c]
- NADPH + H+ + 2 quinone = NADP+ + 2 semiquinone (reaction with 9,10-phenanthrenequinone and NADPH proceeds through a ping-pong mechanism); Camelus dromedarius [Duhaiman 1996e]

Natural substrates and products:
- although in the lens the enzyme is considered to be a crystallin, or lens structural protein, because of its high abundance its enzymatic activity and expression at catalytic levels in other tissues of various species suggest that it has a fundamental physiological role outside the lens, perhaps in the detoxification of xenobiotics; Cavia porcellus, Homo sapiens [Rao 1992b]
- the human and yeast enzymes specifically bind to adenine-uracil rich elements (ARE) in RNA, indicating that both enzymes are ARE-binding proteins and that this property has been conserved in zeta-crystallins throughout evolution. This supports a role for zeta-crystallins as trans-acting factors that could regulate the turnover of certain mRNAs; Homo sapiens, Saccharomyces cerevisiae [Fernandez 2007]
- NADPH + H+ + 2 quinone -> NADP+ + 2 semiquinone; Synechocystis sp. [Hervas 2012]

Substrates and products:
- NADPH-dependent reduction of quinones and nitroaromatic compounds by NfsA, overview. The reactivity of nitroaromatic compounds (log kcat/Km) follows a linear dependence on their single-electron reduction potential, indicating a limited role for compound structure or active site flexibility in their reactivity. The reactivity of quinones is lower than that of nitroaromatics having similar single-electron reduction potential values, except for the significantly enhanced reactivity of 2-OH-1,4-naphthoquinones. The reduction of quinones by NfsA is most consistent with a single-step (H-) hydride transfer mechanism, quantitative analysis of two-electron reduction of quinones and nitroaromatics, overview; Escherichia coli [Valiauga 2017]
- QR1 catalyzes the univalent reduction of quinones to semiquinone radicals; Triticum monococcum [Greenshields 2005]
- although the enzyme is able to stabilize the anionic semiquinone form of the FMN, reduction of quinones involves the hydroquinone form of the flavin cofactor, and the enzymatic reaction occurs through a ping pong-type mechanism. ArsH is able to catalyze one-electron reactions (oxygen and cytocrome c reduction), involving the FMN semiquinone form, but with lower efficiency; Synechocystis sp. [Hervas 2012]
- coenzyme Q and tetracycline may be used as electron acceptors, but with much lower specific activities than menadione. Nitro compounds dinitrotoluene, 7-nitrocoumarin, and metronidazole can be used as electron acceptors; Giardia intestinalis, Giardia intestinalis ATCC 50803 [Mueller 2021]
- enzyme reduces ortho-quinones in the presence of NADPH but is not active with 2-alkenals; Homo sapiens, Saccharomyces cerevisiae [Fernandez 2007]
- inactive with: menadione, ubiquinone, 9,10-anthraquinone, vitamin K1, vitamin K2; Cavia porcellus [Rao 1992a]
- no activity with menadione and 9,10-anthraquinone; Camelus dromedarius [Duhaiman 1995]
- no activity with: phylloquinone (vitamin K1), menaquinone (vitamin K2), menadione (vitamin K3) and ferricyanide. Preference for o-quinones over p-quinones, and the inability to recognize menadione and ferricyanide as substrates, clearly distinguishe P1-ZCr and guinea-pig ZCr from the flavin-containing NAD(P)H-quinone oxidoreductases in plants and animals. P1-ZCr also catalyzed the divalent reduction of diamide to 1,2-bis(N,N-dimethylcarbamoyl)hydrazine, with a kcat comparable with that for quinones. Two other azodicarbonyl compounds also served as substrates of P1-ZCr. Guinea-pig ZCr, however, did not catalyze the azodicarbonyl reduction. Hence, plant ZCr is distinct from mammalian ZCr, and can be referred to as NADPH:azodicarbonyl/quinone reductase. The quinone-reducing reaction is accompanied by radical chain reactions to produce superoxide radicals, while the azodicarbonyl reducing reaction is not; Arabidopsis thaliana [Mano 2000]
- no activity with: phylloquinone (vitamin K1), menaquinone (vitamin K2), menadione (vitamin K3), ferricytochrome and ferricyanide. Preference for o-quinones over p-quinones, and the inability to recognize menadione and ferricyanide as substrates, clearly distinguishe Arabidopsis thaliana P1-ZCr and guinea-pig ZCr from the flavin-containing NAD(P)H-quinone oxidoreductases in plants and animals; Cavia porcellus [Mano 2000]
- the enzyme does not exhibit nitronate monooxygenase activity (no activity with propionate 3-nitronate, 3-nitropropionate, nitroethane, 2-nitropropane, ethylnitronate, or propyl-2-nitronate) and does not turn over with methyl red, consistent with a lack of azoreductase activity; Pseudomonas aeruginosa [Reis 2019]
- 1,2-naphthoquinone + NADPH + H+ -> 1,2-naphthoquinol + NADP+; Homo sapiens [Kim 2021]
- 1,2-naphthoquinone + NADPH + H+ -> 1,2-naphthosemiquinone + NADP+ (production of semiquinone by univalent catalysts is detectable by the reduction of ferricytochrome c by the semiquinone to ferrocytochrome c); Cavia porcellus [Mano 2000]
- 1,2-naphthoquinone + NADPH + H+ -> ? + NADP+ (the activity with 9,10-phenanthrenequinone and with 1,2-naphthoquinone is equal); Saccharomyces cerevisiae [Fernandez 2007]
- 1,2-naphthoquinone + NADPH -> 1,2-naphthoquinol + NADP+; Cavia porcellus, Camelus dromedarius [Rao 1992a, Duhaiman 1995, Rao 1992b, Duhaiman 1996e]
- 1,4-benzoquinone + NADPH + H+ -> 1,4-benzoquinol + NADP+; Escherichia coli, Pseudomonas aeruginosa [Valiauga 2017, Reis 2019]
- 1,4-benzoquinone + NADPH + H+ -> 1,4-benzosemiquinone + NADP+ (production of semiquinone by univalent catalysts is detectable by the reduction of ferricytochrome c by the semiquinone to ferrocytochrome c); Cavia porcellus [Mano 2000]
- 1,4-benzoquinone + NADPH -> 1,4-benzosemiquinone + NADP+; Camelus dromedarius [Duhaiman 1995, Duhaiman 1996e]
- 1,4-benzoquinone + NADPH -> 1,4-benzosemiquinone + NADP+ (15.3% of the activity with 1,2-naphthoquinone); Cavia porcellus [Rao 1992a]
- 1,4-dihydroxy-9,10-anthraquinone + NADPH + H+ -> anthracene-1,4,9,10-tetrol + NADP+; Escherichia coli [Valiauga 2017]
- 1,4-naphthoquinone + NADPH + H+ -> 1,4-naphthoquinol + NADP+; Escherichia coli, Pseudomonas aeruginosa [Valiauga 2017, Reis 2019]
- 1,4-naphthoquinone + NADPH + H+ -> 1,4-naphthosemiquinone + NADP+; Camelus dromedarius, Arabidopsis thaliana [Duhaiman 1995, Duhaiman 1996e, Mano 2000]
- 1,4-naphthoquinone + NADPH + H+ -> 1,4-naphthosemiquinone + NADP+ (2.6% of the activity with 1,2-naphthoquinone); Cavia porcellus [Rao 1992a]
- 1,4-naphthoquinone + NADPH + H+ -> 1,4-naphthosemiquinone + NADP+ (production of semiquinone by univalent catalysts is detectable by the reduction of ferricytochrome c by the semiquinone to ferrocytochrome c); Cavia porcellus [Mano 2000]
- 1,8-dihydroxy-9,10-anthraquinone + NADPH + H+ -> anthracene-1,8,9,10-tetrol + NADP+; Escherichia coli [Valiauga 2017]
- 2 1,2-naphthoquinone + NADPH + H+ -> 2 1,2-naphthosemiquinone + NADP+; Camelus sp. [Alharbi 2014]
- 2 1,2-naphthoquinone + NADPH + H+ -> 2 1,2-naphthosemiquinone + NADP+ (production of semiquinone by univalent catalysts is detectable by the reduction of ferricytochrome c by the semiquinone to ferrocytochrome c); Arabidopsis thaliana [Mano 2000]
- 2 1,2-naphthoquinone + NADPH + H+ -> ? + NADP+ (the activity with 9,10-phenanthrenequinone and with 1,2-naphthoquinone is equal); Homo sapiens [Fernandez 2007]
- 2 1,4-benzoquinone + NADPH + H+ -> 2 1,4-benzosemiquinone + NADP+ (production of semiquinone by univalent catalysts is detectable by the reduction of ferricytochrome c by the semiquinone to ferrocytochrome c); Arabidopsis thaliana [Mano 2000]
- 2 1,4-benzoquinone + NADPH + H+ -> ? + NADP+ (weak activity); Pseudomonas syringae [Pan 2009]
- 2 1,4-naphthosemiquinone + NADPH + H+ -> 2 1,4-naphthosemiquinone + NADP+ (production of semiquinone by univalent catalysts is detectable by the reduction of ferricytochrome c by the semiquinone to ferrocytochrome c); Arabidopsis thaliana [Mano 2000]
- 2 5-hydroxy-1,4-naphthoquinone + NADPH + H+ -> 2 5-hydroxy-1,4-naphthosemiquinone + NADP+ (i.e. juglone. Production of semiquinone by univalent catalysts is detectable by the reduction of ferricytochrome c by the semiquinone to ferrocytochrome c); Arabidopsis thaliana [Mano 2000]
- 2 5-hydroxy-2-methyl-1,4-naphthoquinone + NADPH + H+ -> 5-hydroxy-2-methyl-1,4-naphthoquinone + NADP+ (i.e. plumbagin. Production of semiquinone by univalent catalysts is detectable by the reduction of ferricytochrome c by the semiquinone to ferrocytochrome c); Arabidopsis thaliana [Mano 2000]
- 2 9,10-phenanthrenequinone + NADPH + H+ -> 2 9,10-phenanthrenesemiquinone + NADP+; Camelus sp. [Alharbi 2014]
- 2 9,10-phenanthrenequinone + NADPH + H+ -> 2 9,10-phenanthrenesemiquinone + NADP+ (production of semiquinone by univalent catalysts is detectable by the reduction of ferricytochrome c by the semiquinone to ferrocytochrome c); Arabidopsis thaliana [Mano 2000]
- 2 9,10-phenanthrenequinone + NADPH + H+ -> 2 9,10-phenanthrenesemiquinone + NADP+ (very strong reduction activity towards large substrates such as 9,10-phenanthrenequinone. The zeta-crystallin-like quinone oxidoreductase catalyzes one-electron reduction of certain quinones to generate semiquinone); Pseudomonas syringae [Pan 2009]
- 2 9,10-phenanthrenequinone + NADPH + H+ -> ? + NADP+ (70% of the activity with 9,10-phenanthrenequinone); Homo sapiens [Fernandez 2007]
- 2 decyl-plastoquinone + NADPH + H+ -> 2 decyl-plastosemiquinone + NADP+ (production of semiquinone by univalent catalysts is detectable by the reduction of ferricytochrome c by the semiquinone to ferrocytochrome c); Arabidopsis thaliana [Mano 2000]
- 2,3,4,6-tetramethyl-1,4-benzoquinone + NADPH + H+ -> 2,3,4,6-tetramethyl-1,4-benzoquinol + NADP+; Pseudomonas aeruginosa [Reis 2019]
- 2,3-dichloro-1,4-naphthoquinone + NADPH + H+ -> 2,3-dichloro-1,4-naphthoquinol + NADP+; Escherichia coli [Valiauga 2017]
- 2,3-dimethoxy-5-methyl-1,4-benzoquinone + NADPH + H+ -> 2,3-dimethoxy-5-methyl-1,4-benzoquinol + NADP+; Pseudomonas aeruginosa [Reis 2019]
- 2,6-dichlorophenolindophenol + NADH + H+ -> reduced 2,6-dichlorophenolindophenol + NAD+ (the enzyme is 25times more specific for NADPH as a substrate than for NADH); Pseudomonas aeruginosa [Reis 2019]
- 2,6-dichlorophenolindophenol + NADPH + H+ -> reduced 2,6-dichlorophenolindophenol + NADP+ (the enzyme is 25times more specific for NADPH as a substrate than for NADH); Pseudomonas aeruginosa [Reis 2019]
- 2,6-dimethoxy-1,4-benzoquinone + NADPH + H+ -> 2,6-dimethoxy-1,4-benzoquinol + NADP+; Pseudomonas aeruginosa [Reis 2019]
- 2,6-dimethyl-1,4-benzoquinone + NADPH + H+ -> 2,6-dimethyl-1,4-benzoquinol + NADP+; Escherichia coli [Valiauga 2017]
- 2-hexenal + NADPH -> hexanal + NADP+; Homo sapiens [Porte 2011]
- 2-hydroxy-1,4-naphthoquinone + NADPH + H+ -> naphthalene-1,2,4-triol + NADP+; Escherichia coli [Valiauga 2017]
- 2-hydroxy-3-methyl-1,4-naphthoquinone + NADPH + H+ -> 3-methylnaphthalene-1,2,4-triol + NADP+; Escherichia coli [Valiauga 2017]
- 2-methyl-1,4-benzoquinone + NADPH + H+ -> 2-methyl-1,4-benzoquinol + NADP+; Escherichia coli [Valiauga 2017]
- 2-methyl-1,4-naphthoquinone + NADPH + H+ -> 2-methyl-1,4-naphthoquinol + NADP+; Escherichia coli, Pseudomonas aeruginosa [Valiauga 2017, Reis 2019]
- 2-nonenal + NADPH -> nonanal + NADP+; Homo sapiens [Porte 2011]
- 2-pentenal + NADPH -> pentanal + NADP+; Homo sapiens [Porte 2011]
- 3-buten-2-one + NADPH -> 2-butanone + NADP+; Homo sapiens [Porte 2011]
- 3-nonen-2-one + NADPH -> 2-nonanone + NADP+; Homo sapiens [Porte 2011]
- 3-penten-2-one + NADPH -> 2-pentanone + NADP+; Homo sapiens [Porte 2011]
- 4-hydroxy-2-hexenal + NADPH -> 4-hydroxy-hexanal + NADP+; Homo sapiens [Porte 2011]
- 4-hydroxy-2-nonenal + NADPH -> 4-hydroxy-nonanal + NADP+; Homo sapiens [Porte 2011]
- 5,8-dihydroxy-1,4-naphthoquinone + NADPH + H+ -> 5,8-dihydroxy-1,4-naphthoquinol + NADP+; Escherichia coli [Valiauga 2017]
- 5-hydroxy-1,4-naphthoquinone + NADPH + H+ -> 5-hydroxy-1,4-naphthoquinol + NADP+; Escherichia coli, Pseudomonas aeruginosa [Valiauga 2017, Reis 2019]
- 5-hydroxy-1,4-naphthoquinone + NADPH + H+ -> 5-hydroxy-1,4-naphthosemiquinone + NADP+ (i.e. juglone. Production of semiquinone by univalent catalysts is detectable by the reduction of ferricytochrome c by the semiquinone to ferrocytochrome c); Cavia porcellus [Mano 2000]
- 5-hydroxy-1,4-naphthoquinone + NADPH + H+ -> ? (i.e. juglone); Mus musculus [Simpanya 2010]
- 5-hydroxy-1,4-naphthoquinone + NADPH -> 5-hydroxy-1,4-naphthosemiquinone + NADP+; Cavia porcellus [Rao 1992b]
- 5-hydroxy-1,4-naphthoquinone + NADPH -> 5-hydroxy-1,4-naphthosemiquinone + NADP+ (i.e. juglone, 12.5% of the activity with 1,2-naphthoquinone); Cavia porcellus [Rao 1992a]
- 5-hydroxy-2-methyl-1,4-naphthoquinone + NADPH + H+ -> 5-hydroxy-2-methyl-1,4-naphthosemiquinone + NADP+ (i.e. plumbagin. Production of semiquinone by univalent catalysts is detectable by the reduction of ferricytochrome c by the semiquinone to ferrocytochrome c); Cavia porcellus [Mano 2000]
- 5-hydroxy-2-methyl-1,4-naphthoquinone + NADPH -> 5-hydroxy-2-methyl-1,4-naphthoquinol + NADP+ (i.e. plumbagin, 0.9% of the activity with 1,2-naphthoquinone); Cavia porcellus [Rao 1992a]
- 9,10-anthraquinone-2-sulfonic acid + NADPH + H+ -> 9,10-anthraquinol-2-sulfonic acid + NADP+; Escherichia coli [Valiauga 2017]
- 9,10-phenanthrenequinone + NADPH + H+ -> 9,10-phenanthrenequinol + NADP+; Escherichia coli, Homo sapiens [Valiauga 2017, Kim 2021]
- 9,10-phenanthrenequinone + NADPH + H+ -> 9,10-phenanthrenequinol + NADP+ (one-electron reduction mechanism. Concomitantly with NADPH consumption, generation of superoxide is observed); Staphylococcus aureus [Maruyama 2003]
- 9,10-phenanthrenequinone + NADPH + H+ -> 9,10-phenanthrenesemiquinone + NADP+ (production of semiquinone by univalent catalysts is detectable by the reduction of ferricytochrome c by the semiquinone to ferrocytochrome c); Cavia porcellus [Mano 2000]
- 9,10-phenanthrenequinone + NADPH + H+ -> ? + NADP+ (the activity with 9,10-phenanthrenequinone and with 1,2-naphthoquinone is equal); Saccharomyces cerevisiae [Fernandez 2007]
- 9,10-phenanthrenequinone + NADPH -> 9,10-phenanthrenesemiquinone + NADP+; Camelus dromedarius, Cavia porcellus [Duhaiman 1995, Duhaiman 1996b, Abdulaziz 1997, Rao 1992b, Rabbani 1998]
- 9,10-phenanthrenequinone + NADPH -> 9,10-phenanthrenesemiquinone + NADP+ (50% of the activity with 1,2-naphthoquinone); Cavia porcellus [Rao 1992a]
- 9,10-phenanthrenequinone + NADPH -> 9,10-phenanthrenesemiquinone + NADP+ (best substrate); Camelus dromedarius [Duhaiman 1996e]
- dichlorophenolindophenol + NADPH + H+ -> reduced dichlorophenolindophenol + NADP+; Arabidopsis thaliana, Rattus norvegicus [Mano 2000, Shukla 2020]
- dichlorophenolindophenol + NADPH + H+ -> reduced dichlorophenolindophenol + NADP+ (production of semiquinone by univalent catalysts is detectable by the reduction of ferricytochrome c by the semiquinone to ferrocytochrome c); Cavia porcellus [Mano 2000]
- ferricytochrome + NADPH + H+ -> ferrocytochrome + NADP+; Arabidopsis thaliana [Mano 2000]
- menadione + NADPH + H+ -> menadiol + NADP+; Staphylococcus aureus, Giardia intestinalis, Giardia intestinalis ATCC 50803 [Maruyama 2003, Mueller 2021]
- menadione + NADPH + H+ -> menadiol + NADP+ (product: under aerobic conditions, menadiol is readily oxidized to menadione by two 1-electron steps producing the semiquinone and the parent quinone with concomitant production of superoxide anion, which leads to generation of hydroxyl radicals); Homo sapiens [Nutter 1992]
- methyl-1,4-benzoquinone + NADPH -> methyl-1,4-benzoquinol + NADP+ (20.6% of the activity with 1,2-naphthoquinone); Cavia porcellus [Rao 1992a]
- NADPH + H+ + 2 2,5-dimethyl-4-benzoquinone -> NADP+ + 2 2,5-dimethyl-4-benzosemiquinone; Synechocystis sp. [Hervas 2012]
- NADPH + H+ + 2 2-hydroxy-1,4-naphthoquinone -> NADP+ + 2 2-hydroxy-1,4-naphthosemiquinone; Synechocystis sp. [Hervas 2012]
- NADPH + H+ + 2 anthraquinone-2-sulfonate -> NADP+ + ?; Synechocystis sp. [Hervas 2012]
- NADPH + H+ + 2 coenzyme Q10 -> NADP+ + ?; Synechocystis sp. [Hervas 2012]
- NADPH + H+ + 2 dibromothymoquinone -> NADP+ + 2 dibromothymosemiquinone; Synechocystis sp. [Hervas 2012]
- NADPH + H+ + 2 duroquinone -> NADP+ + 2 durosemiquinone; Synechocystis sp. [Hervas 2012]
- NADPH + H+ + 2 menadione -> NADP+ + ?; Synechocystis sp. [Hervas 2012]
- NADPH + H+ + 2 quinone -> NADP+ + 2 semiquinone (the catalytic cycle of ArsH consists of the acceptance of two electrons from NADPH to reduce the flavin cofactor (reductive half-reaction) and the transfer of these electrons to an acceptor (oxidative half-reaction)); Synechocystis sp. [Hervas 2012]
- NADPH + H+ + komaroviquinone -> NADP+ + ? (reduction of komaroviquinone to its semiquinone radical. Antichagasic activity of komaroviquinone is due to generation of reactive oxygen species catalyzed by Trypanosoma cruzi old yellow enzyme); Trypanosoma cruzi [Uchiyama 2005]
- NADPH + H+ + menadione -> NADP+ + ?; Trypanosoma cruzi [Uchiyama 2005]
- NADPH + H+ + nifurtimox -> NADP+ + ?; Trypanosoma cruzi [Uchiyama 2005]
- NADPH + H+ + oxidized 2,6-dichlorophenolindophenol -> NADP+ + reduced 2,6-dichlorophenolindophenol; Camelus dromedarius, Cavia porcellus [Duhaiman 1995, Duhaiman 1996c, Rao 1992b, Duhaiman 1996e]
- NADPH + H+ + oxidized 2,6-dichlorophenolindophenol -> NADP+ + reduced 2,6-dichlorophenolindophenol (3.8% of the activity with 1,2-naphthoquinone); Cavia porcellus [Rao 1992a]
- O2 + NADH + H+ -> ? (the enzyme displays negligible NAD(P)H:oxidase activity); Pseudomonas aeruginosa [Reis 2019]
- O2 + NADPH + H+ -> ? (the enzyme displays negligible NAD(P)H:oxidase activity); Pseudomonas aeruginosa [Reis 2019]
- propenal + NADPH -> propanal + NADP+; Homo sapiens [Porte 2011]
- riboflavin + NADPH + H+ -> ? + NADP+; Escherichia coli [Valiauga 2017]
- tetramethyl-1,4-benzoquinone + NADPH + H+ -> tetramethyl-1,4-benzoquinol + NADP+; Escherichia coli [Valiauga 2017]

Cofactors:
- no cofactor: NADH. Sequence does not contain a flavin-binding motif; Staphylococcus aureus [Maruyama 2003]
- FMN; Pseudomonas aeruginosa [Reis 2019]
- FMN (in silico structural model of ArsH reconstituted with FMN, overview); Synechocystis sp. [Hervas 2012]
- FMN (prosthetic group involved in the reaction); Escherichia coli [Valiauga 2017]
- NADH (the enzyme can be reduced with NADPH or NADH with a marked preference for NADPH); Pseudomonas aeruginosa [Reis 2019]
- NADPH; Camelus dromedarius, Trypanosoma cruzi, Cavia porcellus, Mus musculus, Staphylococcus aureus, Homo sapiens, Escherichia coli [Duhaiman 1995, Uchiyama 2005, Mano 2000, Simpanya 2010, Maruyama 2003, Porte 2011, Valiauga 2017]
- NADPH (NADPH binding causes conformational changes in the structure of the enzyme); Pseudomonas syringae [Pan 2009]
- NADPH (NADPH is located in the cleft between domains I and II. The adenine ring is sandwiched between the main chains of Ala220 and Glu221 and the side chain of Arg292. Ala220 and Glu221 are disordered in apo-QOR); Thermus thermophilus [Shimomura 2003]
- NADPH (NADPH, but not NADH, competitively prevents binding of zeta-crystallin to RNA, suggesting that the cofactor-binding site is involved in RNA binding); Homo sapiens [Porte 2009]
- NADPH (completely specific for NADPH as cofactor); Homo sapiens, Saccharomyces cerevisiae [Fernandez 2007]
- NADPH (interference of NADPH on Zta1p binding to RNA is much lower than that of NADPH on human zeta-crystallin, consistent with a weaker binding of NADPH to the yeast enzyme); Saccharomyces cerevisiae [Porte 2009]
- NADPH (recombinant enzyme largely prefers NADPH to NADH); Giardia intestinalis [Mueller 2021]
- NADPH (specific for); Cavia porcellus [Rao 1992a]
- NADPH (specificity to NADPH, as judged by kcat/Km, is more than 1000fold higher than that to NADH); Arabidopsis thaliana [Mano 2000]
- NADPH (the enzyme can be reduced with NADPH or NADH with a marked preference for NADPH); Pseudomonas aeruginosa [Reis 2019]

Inhibitors (-):
- inhibition studies suggest that an essential disulfide-bridge is present at the binding site of zeta-crystallin; Camelus dromedarius [Duhaiman 1996a]
- no inactivation by 0.5 mM iodoacetate; Cavia porcellus [Rao 1992a]
- the results of the inhibition studies suggest that an essential Lys is located in the vicinity of the NADPH binding site; Camelus dromedarius [Rabbani 1998]
- when NADH is used instead of NADPH, substrate inhibition is not observed; Pseudomonas aeruginosa [Reis 2019]
- 2,3-Dimercaptopropanol; Camelus dromedarius [Duhaiman 1996e]
- 2,5-Dichloro-3,6-dihydroxy-1,4-benzoquinone (i.e. chloranilic acid, noncompetitive with respect to both NADPH and 9,10-phenanthrenequinone); Camelus dromedarius [Abdulaziz 1997]
- 4-chloromercuribenzoate (both NADPH and NADP1 suppress the inhibition, but NADH does not); Arabidopsis thaliana [Mano 2000]
- 4-Hydroxycoumarin (reversible time-independent inhibition. Only dicoumarol, 4-hydroxycoumarin and warfarin inhibit in micromolar ranges. 7-Hydroxy-4-methylcoumarin is ineffective. Competitive inhibition with respect to 2,6-dichlorophenolindophenol, uncompetitive with respect to NADPH. Phenolic hydroxyl group at the C-4 position in the coumarin skeleton is important for the maximal inhibition. Sequence of potency for the inhibitors in descending order: dicoumarol, 4-hydroxycoumarin, warfarin, coumarin); Camelus dromedarius [Duhaiman 1996d]
- 5,5'-dithiobis(2-nitrobenzoate); Cavia porcellus, Camelus dromedarius [Rao 1992a, Duhaiman 1996e]
- 5,5'-dithiobis(2-nitrobenzoate) (inactivation is caused by a modification of one Cys per subunit, reactivation by dithiothreitol or KCN. NADPH partially protects from inactivation, 9,10-phenanthrenequinone enhances the modification); Camelus dromedarius [Duhaiman 1996a]
- ADP (10% inhibition at 0.2 mM); Camelus dromedarius [Duhaiman 1996e]
- Cibacron blue 3GA; Cavia porcellus [Rao 1992a]
- Cibacron blue 3GA (inhibits the reaction with NADPH and 9,10-phenanthrenequinone. Linear mixed type inhibition with respect to NADPH and noncompetitive with respect to 9,10-phenanthrenequinone); Camelus dromedarius [Duhaiman 1996b]
- Colchicine (noncompetitive with respect to 9,10-phenanthrenequinone and 1,2-naphthoquinone, uncompetitive with respect to NADPH. Binding of colchicine occurs at or close to the NADPH binding site); Camelus sp. [Alharbi 2014]
- coumarin (reversible time-independent inhibition. Only dicoumarol, 4-hydroxycoumarin and warfarin inhibit in micromolar ranges. 7-Hydroxy-4-methylcoumarin is ineffective. Competitive inhibition with respect to 2,6-dichlorophenolindophenol, uncompetitive with respect to NADPH. Phenolic hydroxyl group at the C-4 position in the coumarin skeleton is important for the maximal inhibition. Sequence of potency for the inhibitors in descending order: dicoumarol, 4-hydroxycoumarin, warfarin, coumarin); Camelus dromedarius [Duhaiman 1996d]
- Cu2+ (25% inhibition at 1 mM); Camelus dromedarius [Duhaiman 1996e]
- dicoumarol; Cavia porcellus, Camelus dromedarius, Escherichia coli [Rao 1992a, Duhaiman 1996e, Valiauga 2017]
- dicoumarol (competitive with respect to 2,6-dichlorophenol-indophenol, uncompetitive with respect to NADPH); Camelus dromedarius [Duhaiman 1996c]
- dicoumarol (mixed-type inhibition against NADPH); Arabidopsis thaliana [Mano 2000]
- dicoumarol (presence of dicoumarol decreases the production of hydroxyl radical and attenuates DNA strand-breaks in MCF-7 cells treated with menadione); Homo sapiens [Nutter 1992]
- dicoumarol (reversible time-independent inhibition. Only dicoumarol, 4-hydroxycoumarin and warfarin inhibit in micromolar ranges. 7-Hydroxy-4-methylcoumarin is ineffective. Competitive inhibition with respect to 2,6-dichlorophenolindophenol, uncompetitive with respect to NADPH. Phenolic hydroxyl group at the C-4 position in the coumarin skeleton is important for the maximal inhibition.Sequence of potency for the inhibitors in descending order: dicoumarol, 4-hydroxycoumarin, warfarin, coumarin); Camelus dromedarius [Duhaiman 1996d]
- dithiothreitol (inhibition is completely prevented by preincubation with 9,10-phenanthrenequinone but not by NADPH); Camelus dromedarius [Duhaiman 1996a]
- dithiothreitol (strong competitive inhibition with respect to 9,10-phenanthrenequinone); Camelus dromedarius [Duhaiman 1996e]
- emodin (i.e. an anthraquinone, inhibits the enzymatic activity of NADPH-quinone reductase by binding to the active site. Emodin acts as a competitive inhibitor with respect to 2, 6-dichlorophenolindophenol, and emodin shows cytotoxicity against rat hepatocytes); Rattus norvegicus [Shukla 2020]
- FAD (60% inhibition at 0.2 mM); Camelus dromedarius [Duhaiman 1996e]
- FMN (40% inhibition at 0.2 mM); Camelus dromedarius [Duhaiman 1996e]
- H2O2; Cavia porcellus [Rao 1992a]
- menadione; Synechocystis sp. [Hervas 2012]
- N-ethylmaleimide (both NADPH and NADP1 suppress the inhibition, but NADH does not); Arabidopsis thaliana [Mano 2000]
- NAD+ (5% inhibition at 0.2 mM); Camelus dromedarius [Duhaiman 1996e]
- NADP+; Cavia porcellus [Rao 1992a]
- NADP+ (can act as a competitive inhibitor for NADPH binding at the active site of an enzyme); Synechocystis sp. [Hervas 2012]
- NADP+ (mixed-type inhibition with respect to NADPH, competitive with respect to 9,10-phenanthrenequinone); Camelus dromedarius [Duhaiman 1996e]
- NADPH (substrate inhibition is observed at NADPH concentrations of more than 0.05 mM); Pseudomonas aeruginosa [Reis 2019]
- NEM; Cavia porcellus, Camelus dromedarius [Rao 1992a, Duhaiman 1996e]
- Nitrofurantoin; Cavia porcellus [Rao 1992a]
- Nitrofurantoin (uncompetitive against NADPH); Arabidopsis thaliana [Mano 2000]
- o-phthalaldehyde; Camelus dromedarius [Rabbani 1998]
- p-chloromercuriphenylsulfonate; Cavia porcellus [Rao 1992a]
- pyridoxal-5'-phosphate (inactivation follows pseudo-first-order kinetics. NADPH protects against inactivation, 9,10-phenanthrenequinone does not protect. Inhibition is uncompetitive with NADPH and non-competitive with respect to 9,10-phenanthrenequinone); Camelus dromedarius [Rabbani 1998]
- warfarin; Camelus dromedarius [Duhaiman 1996e]
- warfarin (reversible time-independent inhibition. Only dicoumarol, 4-hydroxycoumarin and warfarin inhibit in micromolar ranges. 7-Hydroxy-4-methylcoumarin is ineffective. Competitive inhibition with respect to 2,6-dichlorophenolindophenol, uncompetitive with respect to NADPH. Phenolic hydroxyl group at the C-4 position in the coumarin skeleton is important for the maximal inhibition. Sequence of potency for the inhibitors in descending order: dicoumarol, 4-hydroxycoumarin, warfarin, coumarin); Camelus dromedarius [Duhaiman 1996d]
- Zn2+ (25% inhibition at 1 mM); Camelus dromedarius [Duhaiman 1996e]

Enzyme: EC 1.6.5.5: NADPH:quinone reductase.
Synonyms: ArsH, Dehydrogenase, reduced nicotinamide adenine dinucleotide (phosphate) (quinone), DT-diaphorase, EC 1.6.99.2, Flavoprotein NAD(P)H:quinone reductase, Menadione oxidoreductase, Menadione reductase, NAD(P)H dehydrogenase, NAD(P)H dehydrogenase (quinone), NAD(P)H menadione reductase, NAD(P)H quinone reductase, NAD(P)H-quinone dehydrogenase, NAD(P)H-quinone oxidoreductase, NAD(P)H-quinone reductase, NAD(P)H:(quinone-acceptor) oxidoreductase, NAD(P)H:menadione oxidoreductase, NAD(P)H:paraquat diaphorase, NADH-menadione reductase, NADH-menaquinone reductase, NADH:quinone reductase, NADPH DT-diaphorase, NADPH quinone acceptor oxidoreductase, NADPH-dependent quinone reductase, NADPH:azodicarbonyl/quinone reductase, NADPH:quinone oxidoreductase, NADPH:quinone reductase, Naphthoquinone reductase, old yellow enzyme, p-Benzoquinone reductase, P1-ZCr, P1-zeta-crystallin, P36, Phylloquinone reductase, PtoQOR, QAO, Qor, QorA, Quinone reductase, Reduced NAD(P)H dehydrogenase, TcOYE, TmQR1, Viologen accepting pyridine nucleotide oxidoreductase, Vitamin K reductase, ZCr, zeta-Crystallin, zeta-crystallin homolog protein, zeta-crystallin/NADPH:quinone oxidoreductase, zeta-Crystallin/quinone reductase, Zta1p
BRENDA pathways: non-pathway related
KEGG pathways: Aminobenzoate degradation; Microbial metabolism in diverse environments
MetaCyc pathways: 4-nitrophenol degradation I; detoxification of reactive carbonyls in chloroplasts
Protein:
- Cavia porcellus, Homo sapiens, Trypanosoma cruzi, Saccharomyces cerevisiae, Arabidopsis thaliana, Cavia porcellus 13/N, Mus musculus, Escherichia coli, Camelus sp., Rattus norvegicus [Rao 1992a, Rao 1992b, Rao 1997, Uchiyama 2005, Fernandez 2007, Mano 2000, Huang 1990, Simpanya 2010, Nutter 1992, Valiauga 2017, Alharbi 2014, Crosas 2015, Shukla 2020]
- camel; Camelus dromedarius [Duhaiman 1996a, Duhaiman 1995, Duhaiman 1996b, Duhaiman 1996c, Abdulaziz 1997, Rabbani 1998, Duhaiman 1996d, Duhaiman 1996e]
- gene arsh, encoded in the arsenic resistance operon; Synechocystis sp. [Hervas 2012]
- pv. tomato DC3000; Pseudomonas syringae [Pan 2009]
- zeta crystallin shows minimal NADPH:quinone reductase activity; Bos taurus [Rao 1997]
- A0A024R1Z6; Homo sapiens [Kim 2021]
- A0A0H3JVE7; Staphylococcus aureus [Maruyama 2003]
- CRYZ (Q08257); Homo sapiens [Porte 2009, Porte 2011]
- GL50803_0017150 (A8BSH8); Giardia intestinalis, Giardia intestinalis ATCC 50803 [Mueller 2021]
- PA0660 (Q9I5R1); Pseudomonas aeruginosa [Reis 2019]
- Q8L3C8; Thermus thermophilus, Thermus thermophilus HB8 / ATCC 27634 / DSM 579 [Shimomura 2003]
- QR1 (Q56D13); Triticum monococcum [Greenshields 2005]
- ZTA1 (P38230); Saccharomyces cerevisiae [Porte 2009]

References:
[Rao 1992a] Rao, P.V.; Krishna, C.M.; Zigler, J.S. Identification and characterization of the enzymatic activity of zeta-Crystallin from guinea pig lens (1992), J. Biol. Chem., 267, 96-102.
[Duhaiman 1996a] Duhaiman, A.S.; Rabbani, N. Involvement of a disulfide bridge in catalytic activity of camel lens zeta-crystallin (1996), Biochem. Biophys. Res. Commun., 221, 229-233.
[Duhaiman 1995] Duhaiman, A.S.; Rabbani, N.; AlJafari, A.A.; Alhomida, A.S. Purification and characterization of zeta-crystallin from the camel lens (1995), Biochem. Biophys. Res. Commun., 215, 632-640.
[Duhaiman 1996b] Duhaiman, A.S. Inhibition of camel lens zeta-crystallin/NADPH:quinone oxidoreductase activity by cibacron blue (1996), J. Enzyme Inhib., 10, 263-269.
[Duhaiman 1996c] Duhaiman, A.S. Camel lens zeta-crystallin kinetics and its inhibition by dicoumarol (1996), Biochem. Mol. Biol. Int., 38, 251-258.
[Abdulaziz 1997] Abdulaziz, A.A A.; Riskuwa, A.S.; Duhaiman, A.S. Inhibition of camel lens zeta-crystallin/NADPH:quinone oxidoreductase activity by chloranilic acid (1997), Biochem. Mol. Biol. Int., 41, 415-421.
[Rao 1992b] Rao, P.V.; Zigler, J.S. Purification and characterization of zeta-crystallin/quinone reductase from guinea pig liver (1992), Biochim. Biophys. Acta, 1117, 315-320.
[Rabbani 1998] Rabbani, N.; Duhaiman, A.S. Inhibition of camel lens zeta-crystallin/NADPH:quinone oxidoreductase by pyridoxal-5'-phosphate (1998), Biochim. Biophys. Acta, 1388, 175-180.
[Duhaiman 1996d] Duhaiman, A.S. Inhibition of zeta-crystallin by coumarins: a structure-activity study (1996), J. Protein Chem., 15, 261-264.
[Duhaiman 1996e] Duhaiman, A.S. Kinetic properties of camel lens zeta-crystallin (1996), Int. J. Biochem. Cell Biol., 28, 1163-1168.
[Rao 1997] Rao, P.V.; Gonzalez, P.; Persson, B.; Jornvall, H.; Garland, D.; Zigler, J.S. Guinea pig and bovine zeta-crystallins have distinct functional characteristics highlighting replacements in otherwise similar structures (1997), Biochemistry, 36, 5353-5362.
[Shimomura 2003] Shimomura, Y.; Kakuta, Y.; Fukuyama, K. Crystal structures of the quinone oxidoreductase from Thermus thermophilus HB8 and its complex with NADPH: Implication for NADPH and substrate recognition (2003), J. Bacteriol., 185, 4211-4218.
[Uchiyama 2005] Uchiyama, N.; Kabututu, Z.; Kubata, B.K.; Kiuchi, F.; Ito, M.; Nakajima-Shimada, J.; Aoki, T.; Ohkubo, K.; Fukuzumi, S.; Martin, S.K.; Honda, G.; Urade, Y. Antichagasic activity of komaroviquinone is due to generation of reactive oxygen species catalyzed by Trypanosoma cruzi old yellow enzyme (2005), Antimicrob. Agents Chemother., 49, 5123-5126.
[Greenshields 2005] Greenshields, D.L.; Liu, G.; Selvaraj, G.; Wei, Y. Differential regulation of wheat quinone reductases in response to powdery mildew infection (2005), Planta, 222, 867-875.
[Pan 2009] Pan, X.; Zhang, H.; Gao, Y.; Li, M.; Chang, W. Crystal structures of Pseudomonas syringae pv. tomato DC3000 quinone oxidoreductase and its complex with NADPH. (2009), Biochem. Biophys. Res. Commun., 390, 597-602.
[Fernandez 2007] Fernandez, M.R.; Porte, S.; Crosas, E.; Barbera, N.; Farres, J.; Biosca, J.A.; Pares, X. Human and yeast zeta-crystallins bind AU-rich elements in RNA (2007), Cell. Mol. Life Sci., 64, 1419-1427.
[Porte 2009] Porte, S.; Crosas, E.; Yakovtseva, E.; Biosca, J.A.; Farres, J.; Fernandez, M.R.; Pares, X. MDR quinone oxidoreductases: the human and yeast zeta-crystallins (2009), Chem. Biol. Interact., 178, 288-294.
[Mano 2000] Mano, J.; Babiychuk, E.; Belles-Boix, E.; Hiratake, J.; Kimura, A.; Inze, D.; Kushnir, S.; Asada, K. A novel NADPH:diamide oxidoreductase activity in Arabidopsis thaliana P1 zeta-crystallin (2000), Eur. J. Biochem., 267, 3661-3671.
[Huang 1990] Huang, Q.L.; Du, X.Y.; Stone, S.H.; Amsbaugh, D.F.; Datiles, M.; Hu, T.S.; Zigler, J.S. Association of hereditary cataracts in strain 13/N guinea-pigs with mutation of the gene for zeta-crystallin (1990), Exp. Eye Res., 50, 317-325.
[Simpanya 2010] Simpanya, M.F.; Leverenz, V.R.; Giblin, F.J. Expression and purification of his-tagged recombinant mouse zeta-crystallin (2010), Protein Expr. Purif., 69, 147-152.
[Nutter 1992] Nutter, L.M.; Ngo, E.O.; Fisher, G.R.; Gutierrez, P.L. DNA strand scission and free radical production in menadione-treated cells. Correlation with cytotoxicity and role of NADPH quinone acceptor oxidoreductase (1992), J. Biol. Chem., 267, 2474-2479.
[Maruyama 2003] Maruyama, A.; Kumagai, Y.; Morikawa, K.; Taguchi, K.; Hayashi, H.; Ohta, T. Oxidative-stress-inducible qorA encodes an NADPH-dependent quinone oxidoreductase catalysing a one-electron reduction in Staphylococcus aureus (2003), Microbiology, 149, 389-398.
[Hervas 2012] Hervas, M.; Lopez-Maury, L.; Leon, P.; Sanchez-Riego, A.M.; Florencio, F.J.; Navarro, J.A. ArsH from the cyanobacterium Synechocystis sp. PCC 6803 is an efficient NADPH-dependent quinone reductase (2012), Biochemistry, 51, 1178-1187.
[Porte 2011] Porte, S.; Moeini, A.; Reche, I.; Shafqat, N.; Oppermann, U.; Farres, J.; Pares, X. Kinetic and structural evidence of the alkenal/one reductase specificity of human zeta-crystallin (2011), Cell. Mol. Life Sci., 68, 1065-1077.
[Valiauga 2017] Valiauga, B.; Williams, E.M.; Ackerley, D.F.; Cenas, N. Reduction of quinones and nitroaromatic compounds by Escherichia coli nitroreductase A (NfsA) Characterization of kinetics and substrate specificity (2017), Arch. Biochem. Biophys., 614, 14-22 .
[Alharbi 2014] Alharbi, I.; Khan, M.; Rabbani, N.; Al-Senaidy, A.; Ismael, M.; Ayoub, M. Inhibition of NADPH quinone oxidoreductase activity of camel lens zeta-crystallin by colchicine (2014), Curr. Enzyme Inhib., 10, 137-142 .
[Crosas 2015] Crosas, E.; Sumoy, L.; Gonzalez, E.; Diaz, M.; Bartolome, S.; Farres, J.; Pares, X.; Biosca, J.A.; Fernandez, M.R. The yeast zeta-crystallin/NADPH quinone oxidoreductase (Zta1p) is under nutritional control by the target of rapamycin pathway and is involved in the regulation of argininosuccinate lyase mRNA half-life (2015), FEBS J., 282, 1953-1964 .
[Reis 2019] Reis, R.A.G.; Salvi, F.; Williams, I.; Gadda, G. Kinetic investigation of a presumed nitronate monooxygenase from Pseudomonas aeruginosa PAO1 establishes a new class of NAD(P)H quinone reductases (2019), Biochemistry, 58, 2594-2607 .
[Mueller 2021] Mueller, J.; Heller, M.; Uldry, A.C.; Braga, S.; Mueller, N. Nitroreductase activites in Giardia lamblia ORF 17150 encodes a quinone reductase with nitroreductase activity (2021), Pathogens, 10, 129 .
[Kim 2021] Kim, S.; Mori, T.; Chek, M.; Furuya, S.; Matsumoto, K.; Yajima, T.; Ogura, T.; Hakoshima, T. Structural insights into vesicle amine transport-1 (VAT-1) as a member of the NADPH-dependent quinone oxidoreductase family (2021), Sci. Rep., 11, 2120 .
[Shukla 2020] Shukla, V.; Asthana, S.; Yadav, S.; Rajput, V.S.; Tripathi, A. Emodin inhibited NADPH-quinone reductase competitively and induced cytotoxicity in rat primary hepatocytes (2020), Toxicon, 188, 117-121 .